MNXR136666: R-methylmalonate-semialdehyde-dehydrogenase-4

Reaction: NADH + propanoyl-CoA + CO2 = (R)-2-methyl-3-oxopropanoate + CoA + NAD(+)
Mass and charge balanced.

The same reaction in each source database:
- ModelSEED rxn11394 (R-methylmalonate-semialdehyde-dehydrogenase-4; MMSAD4; R_methylmalonate_semialdehyde_dehydrogenase_4): NAD + CoA + M_R_Methylmalonate_semialdehyde = NADH + CO2 + Propionyl-CoA
- ModelSEED rxn13496 (R-methylmalonate-semialdehyde-dehydrogenase-4; MMSAD4): NAD + CoA + R-Methylmalonate-semialdehyde = NADH + CO2 + Propionyl-CoA
